vasculature development enabled by gtpbp1l Drer
GO-CAM causal activity model. Organism: Danio rerio.
Gene products: gtpbp1l

Activities:
1. activity of gtpbp1l [mutant phenotype: PMID 36551964]
   is causally upstream of or within vasculature development [mutant phenotype: PMID 36551964]